MexZ (mexZ, PA2020); also called amrR; mexZ

Organism: Pseudomonas aeruginosa PAO1
Location: Cytoplasmic
General function: negative regulation of transcription, DNA-templated, regulation of transcription, DNA-templated, negative regulation of transporter activity, negative regulation of transmembrane transport
Specific function: DNA binding, transcription regulatory region DNA binding

Gene Ontology:
Function: DNA binding; transcription regulatory region DNA binding
Process: negative regulation of transcription, DNA-templated; regulation of transcription, DNA-templated; negative regulation of transporter activity; negative regulation of transmembrane transport